Choline metabolism in malignant transformation
Choline metabolism in malignant transformation. Kristine Glunde, et al. Nat Rev Cancer. ;11(12):835-848. PMC4337883, F1

Magnetic resonance spectroscopy (MRS) studies with cells, animal models and human studies have revealed deregulated choline metabolism in cancer. Oncogenic pathways (shown in light red), tumour suppressor pathways (dark red) and molecules that are associated with choline metabolism (green) in cancer are shown in the upper circle. These studies have led to the use of MRS for cancer detection and for following the treatment-induced changes in total choline-containing compounds (tCho) to determine response to therapy. The association of choline metabolism with cancer has also led to the development of inhibitors that target enzymes in the pathway, and a Phase I clinical trial with a choline kinase-α (CHKα) inhibitor has been initiated. COX2, cyclooxygenase 2; HIF1, hypoxia-inducible factor 1.

Possible Mus musculus genes, matched automatically to the figure's text: mt-Co2, Erbb2, ras
